# hsa-miR-6784-5p

Organism: Mus musculus
Source: miRTarBase
Content: experimentally tested microRNA to target interactions; genes are those of the organism named

Weak evidence from HITS-CLIP聽, PMID 24038734 (1):
Cers1
